Pathway figure: Simplified phylogenetic tree showing the catalytic properties of P450s of the DIMBOA-biosynthetic pathway in maize
Paper: Phylogenomics of the benzoxazinoid biosynthetic pathway of Poaceae: gene duplications and origin of the Bx cluster. Leslie Dutartre, et al. BMC Evol Biol. 2012;12:64-64. PMC3449204, Figure 10
Candidate Homo sapiens genes, from OCR of the figure and alias matching: KAT7

Caption: Simplified phylogenetic tree showing the catalytic properties of P450s of the DIMBOA-biosynthetic pathway in maize. The first common ancestor probably had the ancestral function of BX2, producing indolin-2- one from indole (in red). This reaction was initially shared with P450s that are not part of the DIMBOA pathway (BX2-like). The duplications leading to the present BX3, 4 and 5 are shown, with each color indicating the presumed conserved catalytic competence of each ancestral enzyme.
